Flagellar centriole
Organism: Homo sapiens
Source: HPA subcellular, location

Members (114):
- ABHD2, ACTR10, AGBL2, AK8, ARL2, ARMC9, ASIP, ATG7, ATOH7, ATP5F1D, ATP5PF, BBS4, BBS9, BEST2, CACNA2D2, CBLN1, CBLN2, CBLN4, CCDC188, CCDC91, CDK1, CDKL1, CEP120, CEP131, CEP76, CETN1, CETN2, CFAP221, CFAP43, CIMAP1D, CNTRL, CNTROB, CPTP, DIABLO, DNAH2, DNAH3, DNAH9, DNAI4, DYNC1H1, DYNC1I2, EYS, FAM161A, FSCB, FSIP1, HSPA1A, HSPA1B, HSPA1L, HSPA2, HSPA6, HSPA8
- IFT20, IFT22, IMMP2L, IQCA1, KIF26A, KIF3B, LANCL1, LCA5, LCA5L, LRIT1, MNS1, MSH4, ODF1, PARK7, PCNT, PKHD1L1, PMFBP1, POC1A, POC1B, PPP1CA, PPP1R3D, PPP2R3A, PRKCZ, PSMA4, PSMA6, PSMD2, PTPRK, RANGAP1, RAP1GAP2, RBM5, RRAD, RSPH3, RSPH4A, SAXO1, SCN10A, SPEF2, STAT4, STK33, SUGT1, SUMO2, SUMO3, SUMO4, TEKT2, TEKT4, TSGA10, TTC8, TTLL6, TUBB, TUBB1, TUBB2A
- TUBB2B, TUBB3, TUBB4A, TUBB6, TUBB8, TUBB8B, UBE2A, UBE2B, UBR4, UNC119B, VPS37A, WDPCP, WDR11, WDR54